Organism: Streptococcus pneumoniae (strain Hungary19A-6)

Sub-pathway: malonyl-CoA from acetyl-CoA
Step 1 of 1: Acetyl-coenzyme A carboxylase carboxyl transferase subunit alpha, gene accA (SPH_0536), UniProt B1I9M1, EC 2.1.3.15
  N(6)-carboxybiotinyl-L-lysyl-[protein] + acetyl-CoA = N(6)-biotinyl-L-lysyl-[protein] + malonyl-CoA [RHEA:54728]
  Location: Cytoplasm
  Evidence for the pathway: by sequence model

Pathway: malonyl-CoA biosynthesis (lipid metabolism) in Streptococcus pneumoniae (strain Hungary19A-6).
